L-valine biosynthesis in Salmonella paratyphi A (strain AKU_12601)

Class: Amino-acid biosynthesis

Sub-pathway: L-valine from pyruvate
Step 2 of 4: Ketol-acid reductoisomerase (NADP(+)), gene ilvC (SSPA3493), UniProt B5BIS2, EC 1.1.1.86
  (2R)-2,3-dihydroxy-3-methylbutanoate + NADP(+) = (2S)-2-acetolactate + NADPH + H(+) [RHEA:22068]
  (2R,3R)-2,3-dihydroxy-3-methylpentanoate + NADP(+) = (S)-2-ethyl-2-hydroxy-3-oxobutanoate + NADPH + H(+) [RHEA:13493]
  Cofactors: Mg(2+)
  Evidence for the pathway: by sequence model
Step 3 of 4: Dihydroxy-acid dehydratase, gene ilvD (SSPA3488), UniProt B5BIR7, EC 4.2.1.9
  (2R)-2,3-dihydroxy-3-methylbutanoate => 3-methyl-2-oxobutanoate + H2O [RHEA:24809]
  (2R,3R)-2,3-dihydroxy-3-methylpentanoate => (S)-3-methyl-2-oxopentanoate + H2O [RHEA:27694]
  Cofactors: [2Fe-2S] cluster, Mg(2+)
  Function: Functions in the biosynthesis of branched-chain amino acids. Catalyzes the dehydration of (2R,3R)-2,3-dihydroxy-3-methylpentanoate (2,3-dihydroxy-3-methylvalerate) into 2-oxo-3-methylpentanoate (2-oxo-3-methylvalerate) and of (2R)-2,3-dihydroxy-3-methylbutanoate (2,3-dihydroxyisovalerate) into 2-oxo-3-methylbutanoate (2-oxoisovalerate), the penultimate precursor to L-isoleucine and L-valine, respectively.
  Evidence for the pathway: by sequence model
